One subsystem of Haecon_GEMv05, a genome-scale metabolic model of Haemonchus contortus: 8 reactions and 4 genes.

1. superoxide:superoxide oxidoreductase, EC 1.15.1.1
   2 H+ + 2 O2- => H2O2 + O2  (cytosol)
   Genes: V3C99_012721
   Evidence: PMID 17603022, 6240978, 7876265

2. hydrogen-peroxide:hydrogen-peroxide oxidoreductase, EC 1.11.1.6
   2 H2O2 => 2 H2O + O2  (cytosol)
   Genes: V3C99_013368 or V3C99_013370 or V3C99_013371
   Evidence: PMID 12054464, 1657986

3. hydrogen-peroxide:hydrogen-peroxide oxidoreductase, EC 1.11.1.6
   2 H2O2 => 2 H2O + O2  (mitochondria)
   Genes: V3C99_013368 or V3C99_013370 or V3C99_013371
   Evidence: PMID 12054464, 1657986

4. bilirubin-glucuronoside:bilirubin-glucuronoside D-glucuronosyltransferase, EC 2.4.1.95
   bilirubin + bilirubin-bisglucuronoside => 2 bilirubin-monoglucuronoside  (endoplasmic reticulum)

5. MAR06608
   hydroxide <=> hydroxyl radical  (cytosol)

6. superoxide:superoxide oxidoreductase, EC 1.15.1.1
   2 H+ + 2 O2- => H2O2 + O2  (nucleus)
   Genes: V3C99_012721

7. superoxide:superoxide oxidoreductase, EC 1.15.1.1
   2 H+ + 2 O2- => H2O2 + O2  (peroxisome)
   Genes: V3C99_012721

8. Catalase
   2 H2O2 => 2 H2O + O2  (endoplasmic reticulum)

Subsystem: ROS detoxification